Pathway: L-arginine biosynthesis
Organism: Escherichia coli (strain K12 / DH10B)

Class: Amino-acid biosynthesis

Regulator: Arginine repressor, gene argR (ECDH10B_3414), UniProt B1XHL0
  Location: Cytoplasm
  Function: Regulates arginine biosynthesis genes.

Sub-pathway: L-ornithine from N(2)-acetyl-L-ornithine (linear)
Step 1 of 1: Acetylornithine deacetylase, gene argE (ECDH10B_4145), UniProt B1XBC2, EC 3.5.1.16
  N(2)-acetyl-L-ornithine + H2O = L-ornithine + acetate [RHEA:15941]
  Cofactors: Zn(2+), Co(2+), glutathione
  Location: Cytoplasm
  Evidence for the pathway: by sequence model

Sub-pathway: L-arginine from L-ornithine and carbamoyl phosphate
Step 2 of 3: Argininosuccinate synthase, gene argG (ECDH10B_3346), UniProt B1XGY3, EC 6.3.4.5
  L-citrulline + L-aspartate + ATP = 2-(N(omega)-L-arginino)succinate + AMP + diphosphate + H(+) [RHEA:10932]
  Location: Cytoplasm
  Evidence for the pathway: by sequence model
Step 3 of 3: Argininosuccinate lyase, gene argH (ECDH10B_4148), UniProt B1XBC5, EC 4.3.2.1
  2-(N(omega)-L-arginino)succinate = fumarate + L-arginine [RHEA:24020]
  Location: Cytoplasm
  Evidence for the pathway: by sequence model

Sub-pathway: N(2)-acetyl-L-ornithine from L-glutamate
Step 2 of 4: Acetylglutamate kinase, gene argB (ECDH10B_4147), UniProt B1XBC4, EC 2.7.2.8
  N-acetyl-L-glutamate + ATP = N-acetyl-L-glutamyl 5-phosphate + ADP [RHEA:14629]
  Location: Cytoplasm
  Evidence for the pathway: by sequence model
